Pathway: menaquinone biosynthesis
Organism: Mycolicibacterium paratuberculosis (strain ATCC BAA-968 / K-10) (Mycobacterium paratuberculosis)

Class: Quinol/quinone metabolism

Member: 2-succinyl-5-enolpyruvyl-6-hydroxy-3-cyclohexene-1-carboxylate synthase, gene menD (MAP_4052), UniProt Q73SM1, EC 2.2.1.9
  isochorismate + 2-oxoglutarate + H(+) = 5-enolpyruvoyl-6-hydroxy-2-succinyl-cyclohex-3-ene-1-carboxylate + CO2 [RHEA:25593]
  Cofactors: Mg(2+), Mn(2+), thiamine diphosphate
  Function: Catalyzes the thiamine diphosphate-dependent decarboxylation of 2-oxoglutarate and the subsequent addition of the resulting succinic semialdehyde-thiamine pyrophosphate anion to isochorismate to yield 2-succinyl-5-enolpyruvyl-6-hydroxy-3-cyclohexene-1-carboxylate (SEPHCHC).
  Evidence for the pathway: by sequence model

Sub-pathway: menaquinol from 1,4-dihydroxy-2-naphthoate
Step 2 of 2: Demethylmenaquinone methyltransferase, gene menG (MAP_4055), UniProt Q73SL8, EC 2.1.1.163
  a 2-demethylmenaquinol + S-adenosyl-L-methionine = a menaquinol + S-adenosyl-L-homocysteine + H(+) [RHEA:42640]
  Evidence for the pathway: by sequence model
